A KEGG ortholog group

[Diseases]
  Charcot-Marie-Tooth disease (H00264)

[Functional classification]
  KEGG Orthology (KO) > Brite Hierarchies > Protein families: signaling and cellular processes > Exosome
  Exosome > Exosomal proteins > Exosomal proteins of other body fluids (saliva and urine)

Name of this ortholog: protein NDRG1
KEGG ortholog K18266
Symbol: NDRG1

[Genes in model organisms]
  Homo sapiens (human): NDRG1
  Mus musculus (house mouse): Ndrg1
  Rattus norvegicus (rat): Ndrg1
  Danio rerio (zebrafish): ndrg1b, ndrg1a

[Cross-references]
  GO: 0031267 0043015 0045296

[References]
  Kim KT et al. Function of Drg1/Rit42 in p53-dependent mitotic spindle checkpoint. J Biol Chem 279:38597-602 (2004) doi:10.1074/jbc.M400781200
